Pathway: L-leucine biosynthesis
Organism: Streptococcus thermophilus (strain ATCC BAA-250 / LMG 18311)

Class: Amino-acid biosynthesis

Sub-pathway: L-leucine from 3-methyl-2-oxobutanoate
Step 2 of 4: 3-isopropylmalate dehydratase large subunit, gene leuC (stu1201), UniProt Q5M406, EC 4.2.1.33
  (2R,3S)-3-isopropylmalate = (2S)-2-isopropylmalate [RHEA:32287]
  Cofactors: [4Fe-4S] cluster
  Function: Catalyzes the isomerization between 2-isopropylmalate and 3-isopropylmalate, via the formation of 2-isopropylmaleate.
  Evidence for the pathway: by sequence model
Step 2 of 4: 3-isopropylmalate dehydratase small subunit, gene leuD (stu1200), UniProt Q5M407, EC 4.2.1.33
  (2R,3S)-3-isopropylmalate = (2S)-2-isopropylmalate [RHEA:32287]
  Function: Catalyzes the isomerization between 2-isopropylmalate and 3-isopropylmalate, via the formation of 2-isopropylmaleate.
  Evidence for the pathway: by sequence model
Step 3 of 4: 3-isopropylmalate dehydrogenase, gene leuB (stu1202), UniProt Q5M405, EC 1.1.1.85
  (2R,3S)-3-isopropylmalate + NAD(+) = 4-methyl-2-oxopentanoate + CO2 + NADH [RHEA:32271]
  Cofactors: Mg(2+), Mn(2+)
  Location: Cytoplasm
  Evidence for the pathway: by sequence model
